Compound: Rifamycin O
KEGG compound C01849

[Properties]
* Formula: C39H47NO14
* Exact mass: 753.2997
* Mol weight: 753.7888

[Reactions]
* Rifamycin B + Oxygen <=> Rifamycin O + Hydrogen peroxide (R03736, EC 1.10.3.6)

[Classification]
* Lipids > PK  Polyketides > PK05 Ansamycins and related polyketides

[Cross-references]
* CAS: 14487-05-9
* PubChem: 4966
* ChEBI: 16324
* LIPIDMAPS: LMPK05000004
* KNApSAcK: C00018712
* 3DMET: B04817
* NIKKAJI: J13.933E
